Mfge8, milk fat globule-EGF factor 8 protein (Rattus norvegicus)
============================================================

Lipid-related gene in the LIPID MAPS Proteome Database (LMP012489). Gene ID 25277. UniProt Q1PBJ1, P70490.

Synonyms: AGS; MFGME8; OAcGD3S; MFGMP-E8;
Alternate names: lactadherin; MFGM; SED1; MFG-E8; O-acetyl GD3 ganglioside synthase; O-acetyl disialoganglioside synthase; O-acetyltransferase milk fat globule membrane protein; O-acetyltransferase Milk fat glolbule membrane protein;
Map Location: 1q31
Summary: involved in the O-acetylation of GD3 ganglioside sialic acid [RGD, Feb 2006]
Similarity: Contains 2 F5/8 type C domains
Reactome pathways: Amyloids; Disease
GO function: phosphatidylethanolamine binding (IEA); phosphatidylserine binding (IEA)
GO process: cell adhesion (IEA); phagocytosis, engulfment (IEA); phagocytosis, recognition (IEA); positive regulation of apoptotic cell clearance (IEA)
GO component: external side of plasma membrane (IEA); extracellular matrix (IEA); extracellular space (IEA); extracellular vesicular exosome (IEA); extrinsic component of plasma membrane (IEA)
Domains: Coagulation factor 5/8 C-terminal type domain; EGF-like, conserved site; Epidermal growth factor-like domain; Galactose-binding domain-like; Lactadherin